MNXR200169: reaction in the MetaNetX namespace

Reaction: malonyl-CoA (MNXM1106093) + (S)-methylmalonyl-CoA (MNXM1107904) + 2 an (R)-2-methoxymalonyl-[acp] (MNXM1562603) + FkbA polyketide synthase (MNXM1562873) + (2R,4E,6R,9S,10S,11S,12E)-13-[(3R,4R)-3,4-dihydroxycyclohexyl]-6-ethyl-9,11-dihydroxy-2,4,10,12-tetramethyl-7-oxotrideca-4,12-dienoyl-[FkbC polyketide synthase] (MNXM1562878) + 9 H(+) (MNXM1) + 5 NADPH (MNXM738702) = 4 CO2 (MNXM13) + (4R,6S,7R,8S,10S,12E,14R,17S,18S,19S,20E)-21-[(3R,4R)-3,4-dihydroxycyclohexyl]-14-ethyl-7,17,19-trihydroxy-6,8-dimethoxy-4,10,12,18,20-pentamethyl-3,15-dioxohenicosa-12,20-dienoyl--[FkbA polyketide synthase] (MNXM1562874) + FkbC polyketide synthase (MNXM1562877) + 5 NADP(+) (MNXM5) + 2 CoA (MNXM727276) + 2 a soluble [acyl-carrier protein] (MNXM740695) + 2 H2O (WATER)
Mass and charge balanced.
Compounds:
- malonyl-CoA (MNXM1106093; chebi:57384), C24H33N7O19P3S, charge -5, SMILES CC(C)(COP(=O)([O-])OP(=O)([O-])OC[C@H]1O[C@@H](N2C=NC3=C2N=CN=C3N)[C@H](O)[C@@H]1OP(=O)([O-])[O-])[C@@H](O)C(=O)NCCC(=O)NCCSC(=O)CC(=O)[O-]
- (S)-methylmalonyl-CoA (MNXM1107904; chebi:57327), C25H35N7O19P3S, charge -5, SMILES C[C@@H](C(=O)[O-])C(=O)SCCNC(=O)CCNC(=O)[C@H](O)C(C)(C)COP(=O)([O-])OP(=O)([O-])OC[C@H]1O[C@@H](N2C=NC3=C2N=CN=C3N)[C@H](O)[C@@H]1OP(=O)([O-])[O-]
- an (R)-2-methoxymalonyl-[acp] (MNXM1562603; metacycM:2-Methoxymalonyl-ACP), C18H28N3O12PS*2, charge -2, SMILES [*]N[C@@H](COP(=O)([O-])OCC(C)(C)[C@@H](O)C(=O)NCCC(=O)NCCSC(=O)[C@H](OC)C(=O)[O-])C([*])=O
- FkbA polyketide synthase (MNXM1562873; metacycM:FkbA-PKS), C14H25N3O8PS*2, charge -1, SMILES [*]N[C@@H](COP(=O)([O-])OCC(C)(C)[C@@H](O)C(=O)NCCC(=O)NCCS)C([*])=O
- (2R,4E,6R,9S,10S,11S,12E)-13-[(3R,4R)-3,4-dihydroxycyclohexyl]-6-ethyl-9,11-dihydroxy-2,4,10,12-tetramethyl-7-oxotrideca-4,12-dienoyl-[FkbC polyketide synthase] (MNXM1562878; metacycM:FkbC-Product), C39H65N3O14PS*2, charge -1, SMILES [*]N[C@@H](COP(=O)([O-])OCC(C)(C)[C@@H](O)C(=O)NCCC(=O)NCCSC(=O)[C@@H](C)C/C(C)=C/[C@@H](CC)C(=O)C[C@H](O)[C@H](C)[C@H](O)/C(C)=C/[C@@H]1CC[C@@H](O)[C@H](O)C1)C([*])=O
- H(+) (MNXM1; mnx:PROTON), H, charge 1, SMILES [H+]
- NADPH (MNXM738702; chebi:57783), C21H26N7O17P3, charge -4, SMILES NC(=O)C1=CN([C@@H]2O[C@H](COP(=O)([O-])OP(=O)([O-])OC[C@H]3O[C@@H](N4C=NC5=C4N=CN=C5N)[C@H](OP(=O)([O-])[O-])[C@@H]3O)[C@@H](O)[C@H]2O)C=CC1
- CO2 (MNXM13; chebi:16526), CO2, charge 0, SMILES O=C=O
- (4R,6S,7R,8S,10S,12E,14R,17S,18S,19S,20E)-21-[(3R,4R)-3,4-dihydroxycyclohexyl]-14-ethyl-7,17,19-trihydroxy-6,8-dimethoxy-4,10,12,18,20-pentamethyl-3,15-dioxohenicosa-12,20-dienoyl--[FkbA polyketide synthase] (MNXM1562874; metacycM:FkbA-Product), C50H85N3O18PS*2, charge -1, SMILES [*]N[C@@H](COP(=O)([O-])OCC(C)(C)[C@@H](O)C(=O)NCCC(=O)NCCSC(=O)CC(=O)[C@H](C)C[C@H](OC)[C@H](O)[C@H](C[C@@H](C)C/C(C)=C/[C@@H](CC)C(=O)C[C@H](O)[C@H](C)[C@H](O)/C(C)=C/[C@@H]1CC[C@@H](O)[C@H](O)C1)OC)C([*])=O
- FkbC polyketide synthase (MNXM1562877; metacycM:FkbC-PKS), C14H25N3O8PS*2, charge -1, SMILES [*]N[C@@H](COP(=O)([O-])OCC(C)(C)[C@@H](O)C(=O)NCCC(=O)NCCS)C([*])=O
- NADP(+) (MNXM5; chebi:58349), C21H25N7O17P3, charge -3, SMILES NC(=O)C1=CC=C[N+]([C@@H]2O[C@H](COP(=O)([O-])OP(=O)([O-])OC[C@H]3O[C@@H](N4C=NC5=C4N=CN=C5N)[C@H](OP(=O)([O-])[O-])[C@@H]3O)[C@@H](O)[C@H]2O)=C1
- CoA (MNXM727276; chebi:57287), C21H32N7O16P3S, charge -4, SMILES CC(C)(COP(=O)([O-])OP(=O)([O-])OC[C@H]1O[C@@H](N2C=NC3=C2N=CN=C3N)[C@H](O)[C@@H]1OP(=O)([O-])[O-])[C@@H](O)C(=O)NCCC(=O)NCCS
- a soluble [acyl-carrier protein] (MNXM740695; metacycM:ACP), C14H25N3O8PS*2, charge -1, SMILES [*]N[C@@H](COP(=O)([O-])OCC(C)(C)[C@@H](O)C(=O)NCCC(=O)NCCS)C([*])=O
- H2O (WATER; mnx:WATER), H2O, charge 0, SMILES [H]O[H]

The same reaction in each source database:
- MetaCyc RXN-23626: FkbA polyketide synthase + (2R,4E,6R,9S,10S,11S,12E)-13-[(3R,4R)-3,4-dihydroxycyclohexyl]-6-ethyl-9,11-dihydroxy-2,4,10,12-tetramethyl-7-oxotrideca-4,12-dienoyl-[FkbC polyketide synthase] + malonyl-CoA + (S)-methylmalonyl-CoA + 2 an (R)-2-methoxymalonyl-[acp] + 5 NADPH + 9 H+ => (4R,6S,7R,8S,10S,12E,14R,17S,18S,19S,20E)-21-[(3R,4R)-3,4-dihydroxycyclohexyl]-14-ethyl-7,17,19-trihydroxy-6,8-dimethoxy-4,10,12,18,20-pentamethyl-3,15-dioxohenicosa-12,20-dienoyl--[FkbA polyketide synthase] + FkbC polyketide synthase + 2 a soluble [acyl-carrier protein] + 2 coenzyme A + 4 CO2 + 5 NADP+ + 2 H2O
